Alpha adrenergic receptor signaling pathway
Source: PANTHER, through Pathway Commons. Organism: Homo sapiens.
These relations were computed from reaction records, so a cited paper may support only one of the underlying steps.

Network:
- 1D-myo-inositol 1,4,5-trisphosphate affects ITPR1 [PMID 13678960, 15343367, 33408296].
- diglyceride affects PRKCA, PRKCG [PMID 13678960]; PRKCD [PMID 11399424, 11749377, 13678960, 16216232, 16678913]; PRKCE [PMID 11749377, 13678960, 16678913].
- adrenaline affects ADRA1A, ADRA1B, ADRA2A, ADRA2B, ADRA2C, GNA11.
- GTP(4-) affects PLCB1, PLCB2, PLCB3, PLCB4, PLCE1.
- GNA11 changes the state of PLCB1, PLCB3 [PMID 1328213, 8316840, 9115251, 12039967]; PLCB2 [PMID 1328213, 8316840, 9115251, 10766244, 10779527, 12039967 and 2 more]; PLCB4, PLCE1.
- Each of PLCB1, PLCB2, PLCB3 changes the state of ITPR1 [PMID 1333955, 1374290, 1376928, 1599430, 1644792, 1705565 and 26 more]; PRKCA [PMID 1319997, 1333955, 1374290, 1376928, 1599430, 1644792 and 68 more]; PRKCD [PMID 1319997, 1333955, 1374290, 1376928, 1599430, 1644792 and 69 more]; PRKCE [PMID 1319997, 1333955, 1374290, 1376928, 1599430, 1644792 and 60 more]; PRKCG [PMID 1319997, 1333955, 1374290, 1376928, 1599430, 1644792 and 51 more].
- PLCB4 changes the state of ITPR1 [PMID 1333955, 1644792, 2550068, 2841328, 7612269, 7890667 and 18 more]; PRKCA [PMID 1333955, 1644792, 2550068, 2841328, 7612269, 7890667 and 26 more]; PRKCD [PMID 1333955, 1644792, 2550068, 2841328, 7499357, 7612269 and 29 more]; PRKCE [PMID 1333955, 1644792, 2550068, 2841328, 7612269, 7890667 and 20 more]; PRKCG [PMID 1333955, 1644792, 2550068, 2841328, 7890667, 8407970 and 15 more].
- PLCE1 changes the state of ITPR1 [PMID 1333955, 1644792, 2550068, 2841328, 7890667, 8407970 and 14 more]; PRKCA [PMID 1333955, 1644792, 2550068, 2841328, 7890667, 8407970 and 21 more]; PRKCD, PRKCE [PMID 1333955, 1644792, 2550068, 2841328, 7890667, 8407970 and 14 more]; PRKCG [PMID 1333955, 1644792, 2550068, 2841328, 7890667, 8407970 and 15 more].
- 1-phosphatidyl-1D-myo-inositol 4,5-bisphosphate is consumed under control of PLCB1 [PMID 11672421, 11752597, 15219998, 15343367, 17376402]; PLCB2 [PMID 1644792, 11672421, 11752597, 15219998, 15343367, 17376402]; PLCB3, PLCB4 [PMID 1644792, 2167438, 7607669, 7612006, 7633416, 7789993 and 21 more]; PLCE1 [PMID 1644792, 2167438, 7607669, 7612006, 7633416, 7789993 and 16 more].
- 1-phosphatidyl-1D-myo-inositol 4,5-bisphosphate is used to produce 1D-myo-inositol 1,4,5-trisphosphate [PMID 7486687, 10579907, 11399424, 11672421, 11752597, 13678960 and 5 more]; diglyceride [PMID 1644792, 2167438, 7486687, 7607669, 7612006, 7633416 and 28 more].
- Each of PLCB1, PLCB2 controls production of 1D-myo-inositol 1,4,5-trisphosphate [PMID 1319997, 1328213, 1708307, 2558572, 3144974, 7683662 and 35 more]; diglyceride [PMID 7612269, 8034732, 11048639, 11118617, 11395409, 11672421 and 4 more].
- PLCB3 controls production of 1D-myo-inositol 1,4,5-trisphosphate [PMID 1319997, 1328213, 1708307, 2558572, 3144974, 7683662 and 35 more]; diglyceride [PMID 1644792, 2167438, 7607669, 7612006, 7612269, 7633416 and 25 more].
- PLCB4 controls production of 1D-myo-inositol 1,4,5-trisphosphate [PMID 11672421, 11752597, 15219998, 15343367, 17376402]; diglyceride [PMID 1644792, 2167438, 7607669, 7612006, 7612269, 7633416 and 25 more].
- PLCE1 controls production of 1D-myo-inositol 1,4,5-trisphosphate; diglyceride [PMID 1644792, 2167438, 7607669, 7612006, 7633416, 7789993 and 16 more].
- Found in complexes with one another: ADRA1A, GNA11.
- Found in complexes with one another: ADRA1B, GNA11.
- Found in complexes with one another: ADRA2A, GNA11.
- Found in complexes with one another: ADRA2B, GNA11.
- Found in complexes with one another: ADRA2C, GNA11.

Genes (16): ADRA1A, ADRA1B, ADRA2A, ADRA2B, ADRA2C, GNA11, ITPR1, PLCB1, PLCB2, PLCB3, PLCB4, PLCE1, PRKCA, PRKCD, PRKCE, PRKCG
Small molecules (5): 1-phosphatidyl-1D-myo-inositol 4,5-bisphosphate; 1D-myo-inositol 1,4,5-trisphosphate; GTP(4-); adrenaline; diglyceride